# Frs2-Shp2 complex, FGF stimulated
Organism: Mus musculus
Source: CORUM 5.0

Subunits:
- Frs2
- Ptpn11